D-cycloserine(in) + H(+)(in) = D-cycloserine(out) + H(+)(out)
Rhea reaction RHEA:70703

Participants:
- D-cycloserine [D-cycloserine(1+)] (inside): CHEBI:75929; formula C3H7N2O2, charge 1; SMILES [NH3+][C@@H]1CONC1=O
- H(+) [hydron] (inside): CHEBI:15378; formula H, charge 1; SMILES [H+]
- D-cycloserine [D-cycloserine(1+)] (outside): CHEBI:75929; formula C3H7N2O2, charge 1; SMILES [NH3+][C@@H]1CONC1=O
- H(+) [hydron] (outside): CHEBI:15378; formula H, charge 1; SMILES [H+]
Reaction SMILES (left to right): [H][C@@]1([NH3+])CONC1=O.[H+]>>[H][C@@]1([NH3+])CONC1=O.[H+]
Status: approved, transport across a membrane, chemically balanced.
Cross-references: EcoCyc RXN0-5203; MetaCyc RXN0-5203

Enzymes curated in Swiss-Prot (2 proteins, 2 organisms):
- Escherichia coli (strain K12): cycA, D-serine/D-alanine/glycine transporter (P0AAE0; physiological direction right-to-left; curator inference; PMID:23316042)
- Escherichia coli O6:H1 (strain CFT073 / ATCC 700928 / UPEC): cycA, D-serine/D-alanine/glycine transporter (A0A0H2VDI7; physiological direction right-to-left; curator inference; PMID:23316042)

Literature: PMID:23316042
